Vmn1r226 (MGI:MGI:2159616)
GO-CAM causal activity model. Organism: Mus musculus.

Annotated activities:
- Vmn1r226 acts causally upstream of or within response to pheromone [PMID 11802169]
- Vmn1r226 has pheromone binding [PMID 11802169]
- Vmn1r226 has pheromone receptor activity [PMID 11802169]
Other statements:
- Vmn1r226 (located in plasma membrane) [PMID 11802169]